One subsystem of Bordbar2011_TissueSpecific-Myocyte_MetablicNetwork (BioModels MODEL1111070002), a genome-scale metabolic model of Homo sapiens: 6 reactions and 125 genes.

1. ATP synthase, mitochondrial, EC 3.6.3.14
   4 H+ [cytoplasm] + ADP [mitochondrion] + Phosphate [mitochondrion] → ATP [mitochondrion] + 3 H+ [mitochondrion] + H2O [mitochondrion]
   Genes: (((NM_022745.2 or GNE) and NM_145691.3 and MT4509 and MT4508 and NM_001688.4 and (NM_001002031.2 or NM_005176.5) and (NM_006356.2 or NM_001003785.1) and NM_007100.2 and (NM_001039178.1 or NM_001003713.1 or NM_001003714.1 or NM_004889.2) and (NM_001003703.1 or NM_001003696.1 or NM_001003697.1 or NM_001003701.1 or NM_001685.4) and NM_006476.4 and (NM_015684.2 or NM_001003805.1 or NM_001003803.1) and NM_001697.2 and (NM_004046.4 or NM_001001937.1) and NM_001686.3 and (NM_001687.4 or NM_001001975.1) and (NM_001001977.1 or NM_006886.2) and (NM_005174.2 or NM_001001973.1)) or ((NM_022745.2 or GNE) and NM_145691.3 and MT4509 and MT4508 and NM_001688.4 and (NM_001002258.2 or NM_001689.3) and (NM_006356.2 or NM_001003785.1) and NM_007100.2 and (NM_001039178.1 or NM_001003713.1 or NM_001003714.1 or NM_004889.2) and (NM_001003703.1 or NM_001003696....

2. NADH dehydrogenase, mitochondrial
   5 H+ [mitochondrion] + Nicotinamide adenine dinucleotide - reduced [mitochondrion] + Ubiquinone-10 [mitochondrion] → 4 H+ [cytoplasm] + Nicotinamide adenine dinucleotide [mitochondrion] + Ubiquinol-10 [mitochondrion]
   Genes: ((NM_018838.3 and NM_015965.3 and MT4535 and MT4536 and MT4537 and MT4538 and MT4539 and MT4540 and MT4541 and NM_004541.2 and NM_004544.2 and NM_175614.2 and NM_002488.2 and NM_004542.1 and NM_020142.3 and NM_005000.2 and NM_002490.3 and NM_005001.1 and NM_014222.2 and NM_005002.3 and NM_005003.2 and NM_004545.3 and NM_004548.1 and NM_019056.2 and NM_004546.2 and NM_002491.1 and NM_004547.4 and NM_002492.2 and NM_002493.3 and NM_004146.4 and NM_005004.2 and NM_005005.1 and NM_002494.2 and NM_004549.3 and NM_005006.5 and NM_004550.3 and NM_004551.1 and NM_002495.1 and NM_004552.1 and NM_004553.3 and NM_024407.3 and NM_002496.1 and NM_007103.2 and NM_021074.1 and NM_001001503.1) or (NM_018838.3 and NM_015965.3 and MT4535 and MT4536 and MT4537 and MT4538 and MT4539 and MT4540 and MT4541 and NM_004541.2 and NM_004544.2 and NM_175614.2 and NM_002488.2 and NM_004542.1 and...

3. inorganic pyrophosphatase, EC 3.6.1.1
   H2O + Diphosphate → H+ + 2 Phosphate  (mitochondrion)
   Genes: NM_176867.3 or NM_176866.2 or NM_001034191.1 or NM_006903.4 or NM_176869.2

4. succinate dehydrogenase cytochrome b
   FADH2 + Ubiquinone-10 ⇌ FAD + Ubiquinol-10  (mitochondrion)
   Genes: NM_001035513.1 or NM_001035512.1 or NM_001035511.1

5. cytochrome c oxidase (mitochondrial 4 protons/4 cyto)
   4 Ferrocytochrome c [mitochondrion] + 8 H+ [mitochondrion] + O2 [mitochondrion] → 4 H+ [cytoplasm] + 4 Ferricytochrome c [mitochondrion] + 2 H2O [mitochondrion]
   Genes: MT4512 and MT4513 and MT4514 and NM_001303.2 and (NM_004376.3 or NM_078470.2) and NM_005694.1 and (NM_032609.2 or NM_001861.2) and NM_004255.2 and NM_001862.2 and (NM_004373.2 or NM_005205.2) and (NM_144613.4 or NM_001863.3) and NM_004374.2 and (NM_001865.2 or NM_001864.2) and (NM_001866.2 or NM_130902.1) and NM_001867.2 and (NM_182971.1 or NM_004074.2)

6. ubiquinol-6 cytochrome c reductase, Complex III
   2 Ferricytochrome c [mitochondrion] + 2 H+ [mitochondrion] + Ubiquinol-10 [mitochondrion] → 4 H+ [cytoplasm] + 2 Ferrocytochrome c [mitochondrion] + Ubiquinone-10 [mitochondrion]
   Genes: (NM_013387.3 and NM_001916.2 and MT4519 and NM_006830.2 and NM_006294.2 and NM_003365.2 and NM_003366.2 and NM_006003.1 and NM_006004.2 and NM_014402.3) or (NM_001003684.1 and NM_001916.2 and MT4519 and NM_006830.2 and NM_006294.2 and NM_003365.2 and NM_003366.2 and NM_006003.1 and NM_006004.2 and NM_014402.3)

Genes: NM_022745.2, GNE, NM_145691.3, MT4509, MT4508, NM_001688.4, NM_001002031.2, NM_005176.5, NM_006356.2, NM_001003785.1, NM_007100.2, NM_001039178.1, NM_001003713.1, NM_001003714.1, NM_004889.2, NM_001003703.1, NM_001003696.1, NM_001003697.1, NM_001003701.1, NM_001685.4, NM_006476.4, NM_015684.2, NM_001003805.1, NM_001003803.1, NM_001697.2, NM_004046.4, NM_001001937.1, NM_001686.3, NM_001687.4, NM_001001975.1, NM_001001977.1, NM_006886.2, NM_005174.2, NM_001001973.1, NM_001002258.2, NM_001689.3, NM_001003696...., MT4512, MT4513, MT4514, NM_001303.2, NM_004376.3, NM_078470.2, NM_005694.1, NM_032609.2, NM_001861.2, NM_004255.2, NM_001862.2, NM_004373.2, NM_005205.2, NM_144613.4, NM_001863.3, NM_004374.2, NM_001865.2, NM_001864.2, NM_001866.2, NM_130902.1, NM_001867.2, NM_182971.1, NM_004074.2, NM_013387.3, NM_001916.2, MT4519, NM_006830.2, NM_006294.2, NM_003365.2, NM_003366.2, NM_006003.1, NM_006004.2, NM_014402.3, NM_001003684.1, NM_018838.3, NM_015965.3, MT4535, MT4536, MT4537, MT4538, MT4539, MT4540, MT4541, NM_004541.2, NM_004544.2, NM_175614.2, NM_002488.2, NM_004542.1, NM_020142.3, NM_005000.2, NM_002490.3, NM_005001.1, NM_014222.2, NM_005002.3, NM_005003.2, NM_004545.3, NM_004548.1, NM_019056.2, NM_004546.2, NM_002491.1, NM_004547.4, NM_002492.2, NM_002493.3, NM_004146.4, NM_005004.2, NM_005005.1, NM_002494.2, NM_004549.3, NM_005006.5, NM_004550.3, NM_004551.1, NM_002495.1, NM_004552.1, NM_004553.3, NM_024407.3, NM_002496.1, NM_007103.2, NM_021074.1, NM_001001503.1, and..., NM_176867.3, NM_176866.2, NM_001034191.1, NM_006903.4, NM_176869.2, NM_001035513.1, NM_001035512.1, NM_001035511.1

Subsystem: Oxidative Phosphorylation